Pathway figure: New role of diagnostic angiography in coronary physiological assessment
Paper: The new role of diagnostic angiography in coronary physiological assessment. Mina Ghobrial, et al. Heart. 2021 May;107(10):783-789. PMC8077221, F4

Caption: Proposed algorithm for the diagnostic pathway of suspected CAD integrating CTFFR and CAG-FFR. CAD, coronary artery disease; CAG, coronary angiography; CMR, cardiac MRI; CTCA, CT coronary angiography; CTFFR, CT fractional flow reserve; FFR, FFR, fractional flow reserve; OMT, optimal medical therapy; PCI, percutaneous coronary intervention; SPECT, single-photon emission. DSE, dobutamine stress echocardiography.
